Organism: Homo sapiens

Regulation collected from pathway and interaction resources:
- Binding partners, no direction known: KRTAP10-8 [HuRI, IntAct; PMID 25416956, 32296183]

Intercellular roles and location: intracellular

Target: UTP23
Identifier: Q9BRU9
Protein name: rRNA-processing protein UTP23 homolog